Lipid IV(A) biosynthesis in Gluconacetobacter diazotrophicus (strain ATCC 49037 / DSM 5601 / CCUG 37298 / CIP 103539 / LMG 7603 / PAl5)

Class: Glycolipid biosynthesis

Sub-pathway: lipid IV(A) from (3R)-3-hydroxytetradecanoyl-[acyl-carrier-protein] and UDP-N-acetyl-alpha-D-glucosamine
Step 6 of 6: Tetraacyldisaccharide 4'-kinase, gene lpxK (GDI3243), UniProt A9H0Y0, EC 2.7.1.130
  a lipid A disaccharide + ATP = a lipid IVA + ADP + H(+) [RHEA:67840]
  Evidence for the pathway: by sequence model
